Casini2022 - genome scale metabolic model (iMTD22IC) of Methanothermobacter thermautotrophicus Delta H (BioModels MODEL2211290001): Citrate Cycle (TCA), Pyruvate Metabolism
Organism: Methanothermobacter thermautotrophicus str. Delta H
6 reactions and 15 genes.

1. Por: Pyruvate synthase, EC 1.2.7.1
   carbon dioxide + reduced ferredoxin + Acetyl-CoA + Intracellular proton, H+_c ⇌ oxidized ferredoxin + Coenzyme A, CoA-SH + Pyruvate  (cytosol)
   Genes: ISG35_08350 and ISG35_08345 and ISG35_08360 and ISG35_08355 and ISG35_08340 and ISG35_08335

2. pycAB: Pyruvate carboxylase, EC 6.4.1.1
   ATP + Pyruvate + Bicarbonate → ADP + Phosphate + Oxaloacetate + Intracellular proton, H+_c  (cytosol)
   Genes: ISG35_09215 and ISG35_05255

3. Mdh: malate dehydrogenase (NADH), EC 1.1.1.37
   Intracellular proton, H+_c + NADH + Oxaloacetate → L-Malate or S-malate + NAD+  (cytosol)
   Genes: ISG35_00850

4. Fum: fumarate hydratase, EC 4.2.1.2
   L-Malate or S-malate ⇌ water + Fumarate, Fumaric acid  (cytosol)
   Genes: ISG35_04555 and ISG35_09180 and ISG35_08330 and ISG35_05295

5. Tfr:thio fumarate reductase, EC 1.3.4.1
   Fumarate, Fumaric acid + coenzyme M, 2-mercaptoethanesulfonate, 2-mercaptoethanesulphonic acid + coenzyme B, HTP ⇌ CoB-CoM heterodisulfide, Coenzyme M-HTP heterodisulfide, CoM-S-S-CoB, Coenzyme M 7-mercaptoheptanoylthreonine-phosphate heterodisulfide + Succinate  (cytosol)
   Genes: ISG35_07170 and ISG35_08870

6. Mdh: malate dehydrogenase (NADHP), EC 1.1.1.82
   Intracellular proton, H+_c + NADPH + Oxaloacetate → L-Malate or S-malate + NADP+, coenzyme II  (cytosol)
   Genes: ISG35_00850